Text mining of the figure suggests these Homo sapiens genes: PDK1, PTEN, TSC1, TSC2, RHEB, UVRAG, BAD

Caption: Signaling pathways that regulate mammalian autophagy. Autophagy is regulated by a complex signaling network of various stimulatory (arrowheads) and inhibitory (bars) inputs. Stimulation of the class I PtdIns3K complex and small GTPase Ras (via activation of growth factor/insulin receptors) leads to activation of the PtdIns3K-PKB-TOR pathway. PKB phosphorylates and inhibits the tuberous sclerosis complex TSC1/TSC2, which activates mTORC1 through Rheb-GTPase stabilization, causing inhibition of autophagy. Amino acids inhibit the Raf-1-MEK1/2-ERK1/2 signaling pathway, acting as a negative regulator of autophagy. Metabolic stress, such as high AMP/ATP ratios, leads to phosphorylation and activation of AMP-activated protein kinase (AMPK) by LKB1. AMPK then activates TSC1/TSC2, leading to mTORC1 inactivation and autophagy induction. Following genotoxic stress, nuclear p53 causes autophagy induction via transactivation of AMPK subunits or upregulation of the lysosomal autophagy protein DRAM. Cytosolic p53 has an inhibitory effect on autophagy. JNK1, DAPK, BAD, and p19ARF all function to disrupt the association between BCL-2/Bcl-xl and Beclin-1, facilitating Beclin-1-class III PtdIns3K complex formation and thereby promoting autophagy.
Paper: Autophagy in tumor Suppression and cancer therapy. Che-Pei Kung, et al. Crit Rev Eukaryot Gene Expr. ;21(1):71-100. PMC3187613, F5
Pathway figure: Signaling pathways that regulate mammalian autophagy
